IGF1 pathway
Source: NCI Pathway Interaction Database, through Pathway Commons. Organism: Homo sapiens.
Genes (30): AKT1, BAD, BCAR1, CRK, CRKL, GRB10, GRB2, HRAS, IGF1, IGF1R, IRS1, IRS2, NCK2, PDPK1, PIK3CA, PIK3R1, PRKCD, PRKCZ, PRKD1, PTK2, PTPN1, PTPN11, PXN, RACK1, RAF1, RPS6KB1, SHC1, SOS1, YWHAE, YWHAZ
Small molecules (3): Ca ++; GTP; estrogen
Pathway Commons derived these pairs by rule from the database's reactions. Any PMIDs belong to those reactions, and may not test the pair.

Binary relations derived from the pathway's reactions:
Ca ++ affects IGF1, IGF1R [PMID 1378290, 7540132, 15057284].
GTP affects PIK3CA [PMID 1375946, 1381348, 1655887, 1718989, 7499247, 7509794 and 56 more]; PIK3R1 [PMID 1375946, 1381348, 1655887, 1718989, 7499247, 7509794 and 62 more]; RAF1 [PMID 1386920, 1639773, 1708096, 1990291, 1996324, 7758431 and 48 more]; RPS6KB1 [PMID 8653792, 9748296, 12538620, 14550766, 14653992, 15070696].
estrogen affects AKT1 [PMID 9094314, 12538620, 15048073, 15339792, 15843522, 16894566 and 2 more].
AKT1 changes the state of BAD [PMID 9346240, 9381178, 9580112, 9636168, 9651683, 10082559 and 121 more]; RAF1 [PMID 8321321, 8349614, 8637718, 9091312, 9933647, 10576742 and 62 more].
GRB2 changes the state of AKT1 [PMID 1372019, 1374684, 1381348, 1652056, 2466336, 2833705 and 198 more]; HRAS [PMID 1371879, 1377053, 1379346, 1460037, 1532814, 1549362 and 247 more]; PDPK1 [PMID 1372019, 1374684, 1381348, 1652056, 2466336, 2833705 and 151 more]; PIK3CA [PMID 1375946, 1381348, 1652056, 1718989, 7499247, 7513258 and 62 more]; PIK3R1 [PMID 1375946, 1381348, 1718989, 7499247, 7513258, 8383963 and 35 more]; PRKCD [PMID 1334462, 1374290, 1376928, 1599430, 1705565, 2011584 and 33 more].
HRAS changes the state of AKT1 [PMID 1652056, 7637810, 7982920, 8052307, 8524413, 8617294 and 63 more]; PDPK1 [PMID 1652056, 7982920, 8052307, 9029085, 9307042, 9593664 and 25 more]; PIK3CA [PMID 1375946, 1381348, 1652056, 1718989, 7499247, 7513258 and 55 more]; PIK3R1 [PMID 1375946, 1381348, 1718989, 7499247, 7513258, 8052307 and 28 more]; RAF1 [PMID 1386920, 1639773, 1708096, 1990291, 1996324, 7758431 and 49 more].
IGF1 changes the state of HRAS [PMID 7806540, 7809106, 7983051, 8114695, 8144662, 8196603 and 6 more]; IRS1 [PMID 7534289, 7876259, 8530377, 8621590, 9003010, 9480911 and 19 more]; IRS2 [PMID 7876259, 8530377, 8621590, 9003010, 9553137, 9832424 and 6 more]; PIK3CA [PMID 1375946, 1381348, 1718989, 7499247, 7513258, 8383963 and 27 more]; PIK3R1 [PMID 1375946, 1381348, 1718989, 7499247, 7513258, 8383963 and 30 more]; PRKCD [PMID 11350735, 11884618].
IGF1R changes the state of HRAS [PMID 7806540, 7809106, 7983051, 8114695, 8144662, 8196603 and 6 more]; IRS1 [PMID 7534289, 7758431, 7876259, 7935386, 8530377, 8621590 and 30 more]; IRS2 [PMID 7876259, 8530377, 8621590, 9003010, 9553137, 9832424 and 6 more]; PIK3CA, PIK3R1 [PMID 1375946, 1381348, 1718989, 7499247, 7513258, 8383963 and 27 more].
IRS1 changes the state of HRAS [PMID 1371879, 1377053, 1569084, 1721591, 1898771, 7637786 and 107 more]; IRS2 [PMID 8621590]; PIK3CA, PIK3R1 [PMID 1375946, 1381348, 1718989, 7499247, 7499365, 7513258 and 36 more].
IRS2 changes the state of PIK3CA, PIK3R1 [PMID 1375946, 1381348, 1718989, 7499247, 7499365, 7513258 and 35 more].
PDPK1 changes the state of AKT1 [PMID 7637810, 8524413, 8617294, 8978681, 9065430, 9094314 and 1405 more]; PRKCZ [PMID 8903320, 8999972, 9348199, 9768361, 9888881, 9889098 and 37 more]; RPS6KB1 [PMID 7489717, 7545671, 8653792, 9218810, 9271440, 9427642 and 302 more].
PIK3CA changes the state of AKT1 [PMID 1374684, 1381348, 1652056, 2466336, 2833705, 7543144 and 701 more]; PDPK1 [PMID 1374684, 1381348, 1652056, 2466336, 2833705, 7543144 and 148 more].
PIK3R1 changes the state of AKT1 [PMID 1372019, 1374684, 1381348, 1652056, 2466336, 2833705 and 1447 more]; PDPK1 [PMID 1372019, 1374684, 1381348, 1652056, 2466336, 2833705 and 153 more].
PTPN1 changes the state of PIK3CA, PIK3R1 [PMID 1375946, 1381348, 1718989, 7499247, 7513258, 8383963 and 27 more].
PTPN11 changes the state of AKT1 [PMID 1374684, 1381348, 1652056, 2466336, 2833705, 7543144 and 193 more]; PDPK1 [PMID 1374684, 1381348, 1652056, 2466336, 2833705, 7543144 and 146 more].
RPS6KB1 changes the state of BCAR1, CRK, PXN [PMID 9748296]; PIK3CA, PIK3R1 [PMID 1375946, 1381348, 1718989, 7499247, 7513258, 8383963 and 27 more].
SHC1 changes the state of AKT1 [PMID 1374684, 1381348, 1652056, 2466336, 2833705, 7543144 and 184 more]; HRAS [PMID 1371879, 1377053, 1379346, 1460037, 1532814, 1549362 and 245 more]; PDPK1 [PMID 1374684, 1381348, 1652056, 2466336, 2833705, 7543144 and 146 more]; PIK3CA [PMID 1375946, 1381348, 1652056, 1718989, 7499247, 7508938 and 67 more]; PIK3R1 [PMID 1375946, 1381348, 1718989, 7499247, 7508938, 7513258 and 39 more]; PRKCD [PMID 1334462, 2196173, 7499357, 7612269, 8034732, 8749392 and 14 more]; PRKD1 [PMID 11884618].
SOS1 changes the state of AKT1 [PMID 1374684, 1381348, 1652056, 2466336, 2833705, 7543144 and 193 more]; HRAS [PMID 1371879, 1377053, 1379346, 1460037, 1532814, 1549362 and 261 more]; PDPK1 [PMID 1374684, 1381348, 1652056, 2466336, 2833705, 7543144 and 146 more]; PIK3CA [PMID 1375946, 1381348, 1652056, 1718989, 7499247, 7513258 and 55 more]; PIK3R1 [PMID 1375946, 1381348, 1718989, 7499247, 7513258, 8383963 and 27 more]; PRKCD [PMID 1374290, 1376928, 1599430, 1705565, 2011584, 2841328 and 22 more]; PRKD1 [PMID 11884618].
AKT1 controls phosphorylation of BAD [PMID 9346240, 9381178, 9580112, 9636168, 9651683, 10082559 and 118 more]; RAF1 [PMID 8321321, 8349614, 8637718, 9091312, 9933647, 10576742 and 62 more].
Each of GRB2, RACK1, SHC1, SOS1 controls phosphorylation of PRKCD, PRKD1 [PMID 11884618].
Each of IGF1, IGF1R controls phosphorylation of BCAR1, PXN [PMID 9346905, 9442079, 9748296]; CRKL [PMID 9346905]; CRK [PMID 7534289, 8621590, 9346905, 9442079, 9480911, 9748296]; PRKCD, PRKD1 [PMID 11884618]; PTPN11 [PMID 7513703, 7642582, 8505282, 8662827, 9794795, 12754506].
IRS1 controls phosphorylation of BCAR1, PXN [PMID 9346905, 9442079, 9748296]; CRKL [PMID 9346905]; CRK [PMID 8621590, 9346905, 9442079, 9748296]; PRKCD, PRKD1 [PMID 11884618]; PTPN11 [PMID 7513703, 7642582, 8505282, 8662827, 9794795, 12754506].
PDPK1 controls phosphorylation of AKT1 [PMID 7637810, 8524413, 8617294, 8978681, 9065430, 9094314 and 1399 more]; PRKCZ [PMID 8903320, 9888881, 9889098, 10075713, 10327068, 11805327 and 33 more].
RPS6KB1 controls phosphorylation of PTK2 [PMID 9748296].
PDPK1 controls transport of AKT1 [PMID 8524413, 8617294, 8978681, 9065430, 9094314, 9108028 and 28 more].
Found in complexes with one another: GRB2, IGF1, IGF1R, IRS1, RACK1, SHC1, SOS1 [PMID 7556090, 8112292, 9489702, 9716598, 11071869, 11377828 and 8 more].
Found in complexes with one another: GRB10, IGF1, IGF1R, SHC1.
Found in complexes with one another: IGF1, IGF1R, IRS1, NCK2.
Found in complexes with one another: IGF1, IGF1R, IRS1, PTPN11.
Found in complexes with one another: IGF1, IGF1R, PTPN1.
Found in complexes with one another: CRK, IRS1.
Found in complexes with one another: BCAR1, CRK, PTK2, PXN [PMID 9148935, 11071869, 11113628, 11146654, 11278329, 16849556 and 3 more].
Found in complexes with one another: CRK, IRS2.
Found in complexes with one another: BAD, YWHAZ [PMID 17604717].
Found in complexes with one another: PIK3CA, PIK3R1 [PMID 10372961, 10508235, 11114738, 13678960, 14681455, 15689573 and 7 more].
Found in complexes with one another: RAF1, YWHAE [PMID 17097148, 17979178].